A drug group

## Class
  Antineoplastic
  DG01918  Tyrosine kinase inhibitor
  DG03161  BCR-ABL inhibitor
  Metabolizing enzyme substrate
  DG01633  CYP3A/CYP3A4 substrate

Name of this drug group: Ponatinib
KEGG drug group DG00722

## Members
  D09950  Ponatinib (USAN/INN)
  D09951  Ponatinib hydrochloride (JAN/USAN)  <JP/US>

## Comment
  ATC code: L01EA05
